# CHLOROPLAST_AND_MITOCHONDRIA_GENE_FAMILIES_CHLOROPHYLL_A/B-BINDING_PROTEIN_FAMILY

Organism: Arabidopsis thaliana
Source: PlantGSEA

Chloroplast and Mitochondria gene families ,Chlorophyll a/b-binding protein family

Genes (17):
- AT1G76570 (Chlorophyll A-B binding family protein)
- CAB1 (chlorophyll A/B binding protein 1)
- CAB2 (chlorophyll A/B-binding protein 2)
- CAB3 (chlorophyll A/B binding protein 3)
- LHB1B1 (light-harvesting chlorophyll-protein complex II subunit B1)
- LHB1B2 (photosystem II light harvesting complex protein B1B2)
- LHCA1 (chlorophyll a-b binding protein 6)
- LHCA2 (photosystem I light harvesting complex protein)
- LHCA3 (PSI type III chlorophyll a/b-binding protein)
- LHCB2.1 (photosystem II light harvesting complex protein 2.1)
- LHCB2.2 (photosystem II light harvesting complex protein 2.2)
- LHCB2.3 (photosystem II light harvesting complex protein 2.3)
- LHCB4.1 (light harvesting complex photosystem II)
- LHCB4.2 (light harvesting complex photosystem II)
- LHCB4.3 (light harvesting complex photosystem II)
- LHCB5 (light harvesting complex of photosystem II 5)
- LHCB6 (light harvesting complex photosystem II subunit 6)

Collection: other
